Organism: Homo sapiens

Steps in order:

(1) Phosphorylation
Reaction: Akt -> Akt_p {phosphorylated at 473, phosphorylated at 308}
Takes place in: cytosol
Catalysed by: protein kinase
Where:
  Akt: family of Homo sapiens AKT1, AKT3, AKT2; Caenorhabditis elegans akt-1; Drosophila melanogaster Akt
  Akt_p: family of Homo sapiens AKT1, AKT3, AKT2; Caenorhabditis elegans akt-1; Drosophila melanogaster Akt
  protein kinase: any of MAP4K3, AKT1, MAPK7, MAP2K5, ACVR1, MAP2K2, MKNK1, PDPK1, AMHR2, PAK1, GRK3, CSNK1E, TGFBR1, ACVR1B, PRKAB1, BMPR1A, PRKCQ, CDK4, MAPK10, MAPK12, PRKAA2, MAPKAPK3, IRAK1, MAPK11, RAF1, PAK5, MAPKAPK2, CDK2, PAK4, PRKAG1, PRKACB, KDR, BRAF, CDK1, TYK2, CSNK1D, PRKG1, CSNK1A1, JAK2, PRKCB, PAK6, MAP3K3, JAK3, PDGFRB, MNAT1, CCNH, FLT4, PRKAB2, GRK4, KIT, IKBKB, BTK, SYK, BMPR2, ZAP70, PRKACG, AKT3, PRKACA, MAP3K10, FGFR3, ACVRL1, PDGFRA, IKBKE, MAP2K1, PRKCH, BMPR1B, CHUK, LTK, GRK6, CSNK1G3, MET, MAP3K14, FGFR4, RIPK3, MAPK1, IKBKG, FLT1, IGF1R, PRKAR2B, PRKAR1B, PRKG2, MAP3K1, MAP2K7, MAP2K3, MAP3K12, MAP4K2, MTOR, IRAK4, RIPK2, ACVR2B, PRKAA1, PLK1, RPS6KA2, NTRK1, ARAF, WEE1, TEC, ACVR2A, MAP3K11, FYN, ALK, LCK, CAMK2D, CAMK2G, CAMK2B, PRKAR2A, TGFBR2, RIPK1, PRKCA, CDK9, CSNK1G2, CSNK1G1, INSR, MAP3K2, MAP3K8, PRKCZ, RPS6KB2, MAPK14, MAP3K7, PTK2B, PTK2, MOS, PRKCI, CSK, MAPK3, EGFR, SRC, MAP3K9, CDK7, GFRA1, MAP3K5, MAPK13, JAK1, FGFR2, ITK, CAMK2A, IRAK2, MAP3K21, GRK2, RPS6KB1, MAPKAPK5, CDC7, MAP2K4, MAPK9, MAPK8, PRKAR1A, GRK5, MAP3K13, PRKAG2, GRK7, PRKAG3, RYK, GSK3B, GSK3A, PRKCG, RPS6KA6, RPS6KA3, CDK5, CDK6, NGFR, CDK8, CDK3, FGFR1, MAP2K6, PLK3, NLK, PRKCE, PAK2, RPS6KA1, AKT2, PRKCD
Evidence (PubMed): 16303314, 15996891
Next: step 2

(2) Phosphorylation
Reaction: Bad -> Bad_p {phosphorylated at 155, phosphorylated at 136}
Takes place in: cytosol
Catalysed by: Akt_p {phosphorylated at 473, phosphorylated at 308}
Where:
  Bad: any of BAD
  Bad_p: any of BAD
Evidence (PubMed): 15996891, 15123689
Next: step 3

(3) Binding
Reaction: 14-3-3 tau + Bad_p {phosphorylated at 155, phosphorylated at 136} -> Bad:14-3-3
Takes place in: cytosol
Where:
  14-3-3 tau: any of YWHAQ
  Bad:14-3-3 = complex of 14-3-3 tau, Bad_p {phosphorylated at 155, phosphorylated at 136}
Evidence (PubMed): 15996891

Members (173): ACVR1, ACVR1B, ACVR2A, ACVR2B, ACVRL1, AKT1, AKT2, AKT3, ALK, AMHR2, ARAF, BAD, BMPR1A, BMPR1B, BMPR2, BRAF, BTK, CAMK2A, CAMK2B, CAMK2D, CAMK2G, CCNH, CDC7, CDK1, CDK2, CDK3, CDK4, CDK5, CDK6, CDK7, CDK8, CDK9, CHUK, CSK, CSNK1A1, CSNK1D, CSNK1E, CSNK1G1, CSNK1G2, CSNK1G3, EGFR, FGFR1, FGFR2, FGFR3, FGFR4, FLT1, FLT4, FYN, GFRA1, GRK2, GRK3, GRK4, GRK5, GRK6, GRK7, GSK3A, GSK3B, IGF1R, IKBKB, IKBKE, IKBKG, INSR, IRAK1, IRAK2, IRAK4, ITK, JAK1, JAK2, JAK3, KDR, KIT, LCK, LTK, MAP2K1, MAP2K2, MAP2K3, MAP2K4, MAP2K5, MAP2K6, MAP2K7, MAP3K1, MAP3K10, MAP3K11, MAP3K12, MAP3K13, MAP3K14, MAP3K2, MAP3K21, MAP3K3, MAP3K5, MAP3K7, MAP3K8, MAP3K9, MAP4K2, MAP4K3, MAPK1, MAPK10, MAPK11, MAPK12, MAPK13, MAPK14, MAPK3, MAPK7, MAPK8, MAPK9, MAPKAPK2, MAPKAPK3, MAPKAPK5, MET, MKNK1, MNAT1, MOS, MTOR, NGFR, NLK, NTRK1, PAK1, PAK2, PAK4, PAK5, PAK6, PDGFRA, PDGFRB, PDPK1, PLK1, PLK3, PRKAA1, PRKAA2, PRKAB1, PRKAB2, PRKACA, PRKACB, PRKACG, PRKAG1, PRKAG2, PRKAG3, PRKAR1A, PRKAR1B, PRKAR2A, PRKAR2B, PRKCA, PRKCB, PRKCD, PRKCE, PRKCG, PRKCH, PRKCI, PRKCQ, PRKCZ, PRKG1, PRKG2, PTK2, PTK2B, RAF1, RIPK1, RIPK2, RIPK3, RPS6KA1, RPS6KA2, RPS6KA3, RPS6KA6, RPS6KB1, RPS6KB2, RYK, SRC, SYK, TEC, TGFBR1, TGFBR2, TYK2, WEE1, YWHAQ, ZAP70
Drosophila melanogaster genes: Akt
Caenorhabditis elegans genes: akt-1

Name of the pathway: AKT(PKB)-Bad signaling ( EPO signaling pathway(JAK2 STAT1 STAT3 STAT5) )
INOH (Pathway Commons 12) IEV_0000166

Evidence (PubMed): 15996891